ARID3B: pathway-derived functional interactions
Reactome functional interaction network. Organism: Homo sapiens.

ARID3B is acted on by [expression control] BATF.